Bcl-protein dependent apoptotic pathway in a normal cell, cancer cell and a cancer cell treated with apoptotic inducers
Therapeutic Inducers of Apoptosis in Ovarian Cancer. Mudra Binju, et al. Cancers (Basel). 2019 Nov;11(11):1786. PMC6896143, F1

Bcl-protein dependent apoptotic pathway in a normal cell, cancer cell and a cancer cell treated with apoptotic inducers. (a) In a normal cell, Bcl-2 acts as an inhibitor of apoptosis and Bcl-2 homologous antagonist killer (Bak)/B-cell associated X protein (Bax) complex initiates apoptosis upon stress. Bcl-2 homology domain 3 (BH3) forms a complex with Bcl-2 to deactivate Bcl-2 and Bax/Bak can initiate apoptosis by forming symmetric poly-oligomers which causes mitochondrial outer membrane permeabilization (MOMP) and releases cytochrome C in the cytoplasm for initiation of apoptosis. (b) However, in cancer cell, Bcl-2 is over-expressed and the concentration of BH3 is comparatively low. Thus, Bcl-2 is upregulated resulting in inhibition of apoptosis. (c) Navitoclax and TW-37 mimic BH3 and form a complex with Bcl-2 to deactivate proliferation and initiate apoptosis by Bak/Bax protein complex formation.
